Taurine and hypotaurine metabolism in Xylella fastidiosa
Subsystem of Oliveira2022 - GSM Model of the Xylella fastidiosa’s_iMS508 (BioModels MODEL2205020002), a genome-scale metabolic model of Xylella fastidiosa. It holds 1 reaction and 1 gene.

- NAD+ + H2O + L-Glutamate <-> Ammonia + NADH + H+ + 2-Oxoglutarate in the cytoplasmic. L-Glutamate+NAD++H2O<=>2-Oxoglutarate+Ammonia+NADH+H+ (EC 1.4.1.2, 1.4.1.3), encoded by B9J09_RS04430. KEGG R00243.